MIR27A: innate immunity interactions
Curated in InnateDB. Organism: Homo sapiens.

EGR1 interacts with MIR27A (physical association; MIR27A dna). chromatin immunoprecipitation assay, lymphocyte, chronic myeloid leukemia cell line, PMID 20811575